A KEGG ortholog group

## Reactions catalysed
- Hypoxanthine + NAD+ + H2O <=> Xanthine + NADH + H+ (R01768)
- Xanthine + NAD+ + H2O <=> Urate + NADH + H+ (R02103)

## Pathways
- Purine metabolism (map00230)
- Metabolic pathways (map01100)
- Microbial metabolism in diverse environments (map01120)
- Nucleotide metabolism (map01232)

## Modules
- Purine degradation, xanthine => urea (M00546)
- Adenine ribonucleotide degradation, AMP => Urate (M00958)
- Guanine ribonucleotide degradation, GMP => Urate (M00959)

## Functional classification
- Enzymes > 1. Oxidoreductases > 1.17  Acting on CH or CH2 groups > 1.17.1  With NAD+ or NADP+ as acceptor > 1.17.1.4  xanthine dehydrogenase

This ortholog is xanthine dehydrogenase YagS FAD-binding subunit.
KEGG ortholog K11178
Symbol: yagS
EC: 1.17.1.4

## Genes in model organisms
- Escherichia coli K-12 MG1655: paoB
- Pseudomonas aeruginosa PAO1: PA1932

## Cross-references
- COG: COG1319
- GO: 0004854

## References
- Neumann M et al. A periplasmic aldehyde oxidoreductase represents the first molybdopterin cytosine dinucleotide cofactor containing molybdo-flavoenzyme from Escherichia coli. FEBS J 276:2762-74 (2009) doi:10.1111/j.1742-4658.2009.07000.x
- Hillerich B and Westpheling J. A new TetR family transcriptional regulator required for morphogenesis in Streptomyces coelicolor. J Bacteriol 190:61-7 (2008) doi:10.1128/JB.01316-07
